SLC39A14: innate immunity interactions
Curated in InnateDB. Organism: Homo sapiens.

- ADRB2 interacts with SLC39A14 (physical association). coimmunoprecipitation, epithelial cell, embryonic kidney cell line, PMID 23798571; affinity chromatography technology, PMID 23798571
- Complex of 22 interactors (physical association). anti tag coimmunoprecipitation, epithelial cell, embryonic kidney cell line, PMID 21903422